Organism: Escherichia coli O6:H1 (strain CFT073 / ATCC 700928 / UPEC)

Sub-pathway: L-seryl-tRNA(Sec) from L-serine and tRNA(Sec)
Step 1 of 1: Serine--tRNA ligase, gene serS (c1030), UniProt P0A8L2, EC 6.1.1.11
  tRNA(Ser) + L-serine + ATP = L-seryl-tRNA(Ser) + AMP + diphosphate + H(+) [RHEA:12292]
  tRNA(Sec) + L-serine + ATP = L-seryl-tRNA(Sec) + AMP + diphosphate + H(+) [RHEA:42580]
  Location: Cytoplasm
  Evidence for the pathway: by sequence model

Sub-pathway: selenocysteinyl-tRNA(Sec) from L-seryl-tRNA(Sec) (bacterial route)
Step 1 of 1: L-seryl-tRNA(Sec) selenium transferase, gene selA (c4412), UniProt Q8FCC1, EC 2.9.1.1
  L-seryl-tRNA(Sec) + selenophosphate + H(+) = L-selenocysteinyl-tRNA(Sec) + phosphate [RHEA:22728]
  Cofactors: pyridoxal 5'-phosphate
  Location: Cytoplasm
  Evidence for the pathway: by sequence model

Pathway: selenocysteinyl-tRNA(Sec) biosynthesis (aminoacyl-trna biosynthesis) in Escherichia coli O6:H1 (strain CFT073 / ATCC 700928 / UPEC).
